DTMP biosynthesis via salvage pathway in Escherichia coli O139:H28 (strain E24377A / ETEC)

Class: Pyrimidine metabolism

Sub-pathway: dTMP from thymine
Step 1 of 2: Thymidine phosphorylase, gene deoA (EcE24377A_4981), UniProt A7ZVS5, EC 2.4.2.4
  thymidine + phosphate = 2-deoxy-alpha-D-ribose 1-phosphate + thymine [RHEA:16037]
  Function: The enzymes which catalyze the reversible phosphorolysis of pyrimidine nucleosides are involved in the degradation of these compounds and in their utilization as carbon and energy sources, or in the rescue of pyrimidine bases for nucleotide synthesis.
  Evidence for the pathway: by sequence model
